RHEA:45748: (3Z)-hexenoyl-CoA = (2E)-hexenoyl-CoA

Left side:
- (3Z)-hexenoyl-CoA [(Z)-hex-3-enoyl-CoA(4−)]: CHEBI:85415; formula C27H40N7O17P3S, charge -4; SMILES CC/C=C\CC(=O)SCCNC(=O)CCNC(=O)[C@H](O)C(C)(C)COP(=O)([O-])OP(=O)([O-])OC[C@H]1O[C@@H](n2cnc3c(N)ncnc32)[C@H](O)[C@@H]1OP(=O)([O-])[O-]
Right side:
- (2E)-hexenoyl-CoA [trans-hex-2-enoyl-CoA(4−)]: CHEBI:62077; formula C27H40N7O17P3S, charge -4; SMILES CCC/C=C/C(=O)SCCNC(=O)CCNC(=O)[C@H](O)C(C)(C)COP(=O)([O-])OP(=O)([O-])OC[C@H]1O[C@@H](n2cnc3c(N)ncnc32)[C@H](O)[C@@H]1OP(=O)([O-])[O-]
Reaction SMILES (left to right): CC/C=C\CC(=O)SCCNC(=O)CCNC(=O)[C@H](O)C(C)(C)COP(=O)([O-])OP(=O)([O-])OC[C@H]1O[C@@H](N2C=NC3=C2N=CN=C3N)[C@H](O)[C@@H]1OP(=O)([O-])[O-]>>CCC/C=C/C(=O)SCCNC(=O)CCNC(=O)[C@H](O)C(C)(C)COP(=O)([O-])OP(=O)([O-])OC[C@H]1O[C@@H](N2C=NC3=C2N=CN=C3N)[C@H](O)[C@@H]1OP(=O)([O-])[O-]
Status: approved, chemically balanced.
Gene Ontology function: GO:0004165 delta(3)-delta(2)-enoyl-CoA isomerase activity
Specific form of: a (3Z)-enoyl-CoA = a 4-saturated (2E)-enoyl-CoA (RHEA:45900)

Enzymes curated in Swiss-Prot (9 proteins, 6 organisms):
- Rattus norvegicus (Rat): Ehhadh, Peroxisomal bifunctional enzyme (P07896; physiological direction left-to-right; experimental; PMID:2303409); Eci1, Enoyl-CoA delta isomerase 1, mitochondrial (P23965; physiological direction left-to-right; experimental; PMID:11781327)
- Cavia porcellus (Guinea pig): EHHADH, Peroxisomal bifunctional enzyme (P55100; physiological direction left-to-right; by similarity)
- Danio rerio (Zebrafish) (Brachydanio rerio): ehhadh, Peroxisomal bifunctional enzyme (Q6NYL3; physiological direction left-to-right; by similarity)
- Homo sapiens (Human): ECI1, Enoyl-CoA delta isomerase 1, mitochondrial (P42126; physiological direction left-to-right; curator inference; PMID:26474213, PMID:7818490); EHHADH, Peroxisomal bifunctional enzyme (Q08426; physiological direction left-to-right; by similarity)
- Mus musculus (Mouse): Eci1, Enoyl-CoA delta isomerase 1, mitochondrial (P42125; physiological direction left-to-right; by similarity); Ehhadh, Peroxisomal bifunctional enzyme (Q9DBM2; physiological direction left-to-right; by similarity)
- Pongo abelii (Sumatran orangutan) (Pongo pygmaeus abelii): EHHADH, Peroxisomal bifunctional enzyme (Q5R5M8; physiological direction left-to-right; by similarity)

Literature: PMID:2303409, PMID:11781327
